Complex: Pde7a1-Prkaca  complex
Organism: Mus musculus
Source: CORUM 5.0

Subunits:
Pde7a
Prkaca